Zbtb20 (MGI:MGI:1929213)
GO-CAM causal activity model. Organism: Mus musculus.

Annotated activities:
- Zbtb20 has DNA binding [direct assay: PMID 11744704]
- Zbtb20 has DNA-binding transcription repressor activity, RNA polymerase II-specific [direct assay: PMID 18669658]
- Zbtb20 acts causally upstream of or within negative regulation of transcription by RNA polymerase II (occurs in liver; input Afp) [mutant phenotype: PMID 18669658]
Other statements:
- Zbtb20 (located in nucleus (part of pyramidal neuron; part of hippocampus)) [direct assay: PMID 17301088]
- Zbtb20 (located in nucleus) [direct assay: PMID 11744704]